Text mining of the figure suggests these Homo sapiens genes: EGF, EGFR, BAX

Caption: Mechanism of action of HDZJF in mitigating RIOM by targeting the EGFR/PI3K/AKT signaling pathway
Paper: Huoshan Dendrobium Zengye Jiedu Formula mitigates radiation-induced oral mucositis and improves oral immune microenvironment by targeting the EGFR/PI3K/AKT pathway: evidence from network pharmacology, molecular docking, and experimental validation. Chang Liu, et al. Front Immunol. 2025;16(NA). PMC11931053, F8
Pathway figure: Huoshan Dendrobium Zengye Jiedu Formula mitigates radiation-induced oral mucositis and improves oral immune microenvironment by targeting the EGFR/PI3K/AKT pathway: evidence from network pharmacology, molecular docking, and experimental validation
